Target: SIGLEC1
Organism: Homo sapiens
Identifier: Q9BZZ2
Protein name: Sialoadhesin

Regulation collected from pathway and interaction resources:
- CD33 (Myeloid cell surface antigen CD33) acts on SIGLEC1 [Cellinker, Wojtowicz2020; PMID 32822567]
- CD47 (Leukocyte surface antigen CD47) acts on SIGLEC1 [Cellinker; PMID 32589946]
- CD59 (CD59 glycoprotein) acts on SIGLEC1 [Cellinker; PMID 32589946]
- HAVCR1 (Hepatitis A virus cellular receptor 1) acts on SIGLEC1 [Cellinker, Wojtowicz2020; PMID 32822567]
- MXRA5 (Matrix-remodeling-associated protein 5) acts on SIGLEC1 [Cellinker, Wojtowicz2020; PMID 32822567]
- SIGLEC5 (Sialic acid-binding Ig-like lectin 5) acts on SIGLEC1 [Cellinker, Wojtowicz2020; PMID 32822567]
- SPN (Leukosialin) acts on SIGLEC1 [CellPhoneDB, HPRD, KEGG, Wang, connectomeDB2020; PMID 11238599]

Intercellular roles and location: adhesion, cell adhesion, cell surface, cell surface ligand, ecm, intracellular, plasma membrane, plasma membrane transmembrane, receptor, secreted, transmembrane, transmembrane predicted